# Apoa4, apolipoprotein A-IV (Rattus norvegicus)

Lipid-related gene in the LIPID MAPS Proteome Database (LMP012466). Gene ID 25080. UniProt P02651.

Synonyms: apoAIV; Apo-AIV; ApoA-IV;
Alternate names: apolipoprotein A-IV; apolipoprotein A4;
Map Location: 8q22
Summary: may play a role in lipid transport [RGD, Feb 2006]
Function: May have a role in chylomicrons and VLDL secretion and catabolism. Required for efficient activation of lipoprotein lipase by ApoC-II; potent activator of LCAT. Apoa-IV is a major component of HDL and chylomicrons.
Similarity: Belongs to the apolipoprotein A1/A4/E family
Subcellular Location: Secreted.
Subunit: Homodimer
Tissue Specificity: Secreted in plasma.
KEGG pathways: Fat digestion and absorption; Vitamin digestion and absorption
GO function: lipid binding (IEA)
GO process: lipid transport (TAS); lipoprotein metabolic process (IEA); peripheral nervous system axon regeneration (IEP); response to food (TAS); response to triglyceride (IEP)
GO component: chylomicron (IDA); high-density lipoprotein particle (IEA)
Domains: Apolipoprotein A/E